Organism: Mus musculus

Receptors in cell-cell communication lists:
Cntn3 (Contactin-3): listed by ConnectomeDB2025; PMID 20133774
Cntn4 (Contactin-4): listed by ConnectomeDB2025; most lists have ligand and receptor the other way round; PMID 20133774
Cntn5 (Contactin-5): listed by ConnectomeDB2025; PMID 20133774
Cntn6 (Contactin-6): listed by ConnectomeDB2025; PMID 20133774

Ligand: Ptprg
Protein name: Receptor-type tyrosine-protein phosphatase gamma